Dopaminergic neurogenesis
Homo sapiens pathway, WikiPathways WP2855
Classified as: dopamine signaling pathway

Converted to human from mouse: WP:WP1498.

Proteins on this pathway have targeted assays available via the CPTAC Assay Portal.

Interactions:
- OTX2 -> WNT1
- OTX2 -> SHH
- OTX2 -> FGF8
- OTX2 -| NKX2-2
- WNT1 -> EN1
- WNT1 -> LMX1B
- WNT1 -> PITX3
- WNT1 -| SHH
- EN1 -> TH
- LMX1B -> WNT1
- PITX3 -> TH
- SHH -> GBX2
- SHH -> GLI1
- SHH -> GLI2
- SHH -> LMX1A
- SHH -> MSX1
- SHH -> FOXA2
- SHH -> STAT3 (dashed line)
- SHH -| NKX2-2
- GBX2 -> SHH
- GBX2 -> FGF8
- FGF8 -> WNT1
- FGF8 -> STAT3 (dashed line)
- STAT3 -> MSX1
- STAT3 -> FOXA2 (dashed line)
- STAT3 -> SOX2
- MSX1 -> NEUROG2
- MSX1 -| NKX6-1
- NEUROG2 -> LMX1B
- LMX1B -> EN1
- LMX1B -> PITX3
- FOXA2 -> EN1
- FOXA2 -> LMX1A
- FOXA2 -> NR4A2
- FOXA2 -> SHH
- FOXA2 -> ASCL1
- FOXA2 -> NEUROD1
- FOXA2 -| NKX2-2
- LMX1A -> MSX1
- LMX1A -> NEUROG2
- NR4A2 -> CDKN1C
- CDKN1C -| ASCL1
- GLI1 -> FOXA2
- EN2 -> TH
- TGFB1 -> SHH
- EN1 -> WNT1
- OTX2 -> ASCL1
- WNT1 -> FGF8

Also drawn, without a connecting line: ALDH1A1; DDC; SLC6A3; SLC18A2; EN2; RET; Retinoic acid

Genes and proteins (30): NEUROD1, OTX2, CDKN1C, EN2, LMX1B, WNT1, GLI2, NEUROG2, MSX1, DDC, STAT3, ALDH1A1, SLC6A3, EN1, NKX2-2, NR4A2, TH, ASCL1, RET, PITX3, SLC18A2, FGF8, NKX6-1, GBX2, FOXA2, LMX1A, GLI1, SHH, SOX2, TGFB1

Metabolites: Retinoic acid

Diagram labels: Regionalization; Specification; Differentiation; Maturation